Receptor: AT5G06970
Organism: Arabidopsis thaliana

Ligands in cell-cell communication lists:
1. GLIP2 (GDSL esterase/lipase 2): listed by PlantPhoneDB; from plant.MAP